A KEGG ortholog group

## Pathways
Oxidative phosphorylation (map00190)
Metabolic pathways (map01100)
Two-component system (map02020)

## Modules
Cytochrome c oxidase, cbb3-type (M00156)

This ortholog is cytochrome c oxidase cbb3-type subunit IV.
KEGG ortholog K00407
Symbol: ccoQ

## Genes in model organisms
Pseudomonas aeruginosa PAO1: ccoQ1, ccoQ2

## Cross-references
TC: 3.D.4.3

## References
Thony-Meyer L et al. The ccoNOQP gene cluster codes for a cb-type cytochrome oxidase that functions in aerobic respiration of Rhodobacter capsulatus. Mol Microbiol 14:705-16 (1994) PMID:7891558
